Type: protein
Organism: Homo sapiens

Curated causal relations that act on it:
Ub:E2 (complex: E2 conjugating enzyme, Ubiquitin) up-regulates the activity of [this protein] by ubiquitination.
  Evidence (PMID 34199813; Homo sapiens): The ubiquitination process is mediated sequentially by three classes of enzymes consisting of a Ub-activating enzyme E1, a Ub-conjugating enzyme E2, and a Ub ligase E3. Ub is first activated by E1 in an adenosine 5′-triphosphate (ATP)-dependent manner t

Regulated entity: TRIM36
Identifier: Q9NQ86
Protein name: E3 ubiquitin-protein ligase TRIM36